Zfp106 (MGI:MGI:1270153)
Organism: Mus musculus
Type: Gene Ontology causal activity model

Annotated activities:
- Zfp106 has SH3 domain binding; input Fyn [PMID 9507006]
- Zfp106 has SH3 domain binding; input Grb2 [PMID 9507006]
- Zfp106 acts causally upstream of or within insulin receptor signaling pathway [PMID 9507006]
- Zfp106 has protein binding; input Fyn [PMID 9507006]
- Zfp106 has protein binding; input Grb2 [PMID 9507006]
Other statements:
- Zfp106 (located in cytosol) [PMID 9507006]
- Zfp106 (located in membrane) [PMID 9507006]